Pathway figure: CTRP1 expression increases in response to glucocorticoids under dehydration conditions in skeletal muscle
Paper: A novel blood pressure modulator C1q/TNF-α–related protein 1 (CTRP1). Sora Han, et al. BMB Rep. 2018 Dec;51(12):611-612. PMC6330938, F1

Caption: CTRP1 expression increases in response to glucocorticoids under dehydration conditions in skeletal muscle. CTRP1 facilitates trafficking of AT1R to the plasma membrane through activation of AKT/AS160 signaling pathway in vascular smooth muscle. Subsequent activation of Rho/ROCK signaling results in MLC phosphorylation and vasoconstriction. Therefore, CTRP1 induces vasoconstriction, leading to increase blood pressure. GR, glucocorticoid receptor; GRE, glucocorticoid response element.
